Vipas39 (MGI:MGI:2144805)
GO-CAM causal activity model. Organism: Mus musculus.

Annotated activities:
- Vipas39 acts causally upstream of or within collagen fibril organization [PMID 27435297]
- Vipas39 acts causally upstream of or within collagen metabolic process [PMID 27435297]
- Vipas39 acts causally upstream of or within peptidyl-lysine hydroxylation [PMID 27435297]
- Vipas39 acts causally upstream of or within intracellular protein transport [PMID 27435297]
- Vipas39 acts causally upstream of or within post-translational protein modification [PMID 27435297]
Other statements:
- Vipas39 (located in Golgi apparatus) [PMID 27435297]